Pathway: AMP biosynthesis via salvage pathway
Organism: Mycoplasma capricolum subsp. capricolum (strain California kid / ATCC 27343 / NCTC 10154)

Class: Purine metabolism

Sub-pathway: AMP from ADP
Step 1 of 1: Adenylate kinase, gene adk (MCAP_0676), UniProt P10251, EC 2.7.4.3
  AMP + ATP = 2 ADP [RHEA:12973]
  Location: Cytoplasm
  Function: Catalyzes the reversible transfer of the terminal phosphate group between ATP and AMP. Plays an important role in cellular energy homeostasis and in adenine nucleotide metabolism.
  Evidence for the pathway: by sequence model

Sub-pathway: AMP from adenine
Step 1 of 1: Adenine phosphoribosyltransferase, gene apt (MCAP_0497), UniProt Q2SRZ3, EC 2.4.2.7
  AMP + diphosphate = 5-phospho-alpha-D-ribose 1-diphosphate + adenine [RHEA:16609]
  Location: Cytoplasm
  Evidence for the pathway: by sequence model
